Pathway: polypeptide chain elongation
Organism: Streptococcus pyogenes serotype M5 (strain Manfredo)

Class: Protein biosynthesis

Member: Elongation factor P, gene efp (SpyM50303), UniProt A2RCS2
  Location: Cytoplasm
  Function: Involved in peptide bond synthesis. Stimulates efficient translation and peptide-bond synthesis on native or reconstituted 70S ribosomes in vitro. Probably functions indirectly by altering the affinity of the ribosome for aminoacyl-tRNA, thus increasing their reactivity as acceptors for peptidyl transferase.
  Evidence for the pathway: by sequence model
